Measured equilibrium constants and enthalpies of enzyme-catalysed reactions
allantoate(aq) + H2O(l) = (-)-ureidoglycolate(aq) + urea(aq)
  Trijbels F.; Vogels G.D.; Biochim. Biophys. Acta; 132 115 (1967). Method: polarimetry. Buffer: triethanolamine (0.087 mol dm-3) + HCl.
  - K' 0.21, T 303.15 K, pH 7.5, rating B

Thermodynamics of the reactions of allantoicase (EC 3.5.3.4), NIST TECRDB.